A KEGG ortholog group

## Functional classification
- KEGG Orthology (KO) > Brite Hierarchies > Protein families: signaling and cellular processes > Transporters
- Transporters > Major facilitator superfamily (MFS) > Sugar transporters > Oligosaccharide:H+ symporter (OHS) family

This ortholog is MFS transporter, OHS family, lactose permease.
KEGG ortholog K02532
Symbol: lacY

## Genes in model organisms
- Escherichia coli K-12 MG1655: lacY

## Cross-references
- COG: COG0477
- TC: 2.A.1.5

## References
- King SC et al. The interaction between aspartic acid 237 and lysine 358 in the lactose carrier of Escherichia coli. Biochim Biophys Acta 1062:177-86 (1991) PMID:1848449
- Sugihara J et al. Sugar recognition by CscB and LacY. Biochemistry 50:11009-14 (2011) PMID:22106930
